Relations of Homo sapiens MXD4 in Comparative Toxicogenomics Database, through Pathway Commons
Pathway Commons computed the links between genes from records about chemicals. Many just mean that two genes share a chemical or a treatment in the cited papers.

MXD4 has its expression controlled by AHR; INS [PMID 28628672].
MXD4 is affected by 17beta-estradiol [PMID 14664709, 16474171, 31614463]; 2-palmitoylglycerol [PMID 37199045]; 3-isobutyl-1-methyl-7H-xanthine [PMID 28628672]; 4,4'-sulfonyldiphenol [PMID 25912373, 28628672]; CGP 52608 [PMID 28238834]; Enterolactone [PMID 19167446]; N(alpha)-methyl-L-tryptophan [PMID 31054353]; aristolochic acid A [PMID 33212167]; benzo[a]pyrene [PMID 27901495]; bisphenol A [PMID 16474171, 20678512, 25181051, 29275510, 30903817]; butan-1-ol [PMID 29432896]; butanal [PMID 26079696]; cisplatin [PMID 27392435]; copper(II) sulfate [PMID 19549813]; coumestrol [PMID 19167446]; cyclosporin A [PMID 25562108]; dexamethasone [PMID 28628672]; diazinon [PMID 22964155]; dioxygen [PMID 27103661]; ethyl methanesulfonate [PMID 23649840]; genistein [PMID 16474171]; geraniol [PMID 27683099]; indometacin [PMID 28628672]; palbociclib [PMID 22869556]; polychlorobiphenyl [PMID 16474171].
MXD4 is affected by potassium chromate [PMID 22714537]; rotenone [PMID 29955902]; silicon dioxide [PMID 25895662]; sulforaphane [PMID 31838189]; testosterone enanthate [PMID 17440010]; tris(2-butoxyethyl) phosphate [PMID 29024780]; troglitazone [PMID 19140230]; urethane [PMID 28818685]; valproic acid [PMID 23527032, 24935251, 29154799]; vorinostat [PMID 27188386].
MXD4 is in a complex with RORA.